Pirenzepine
Homo sapiens, Comparative Toxicogenomics Database, MeSH D010890

Pirenzepine analog binds to protein:
- CHRM1 (PMID 15294002)

Interactions in context:
- Pirenzepine inhibits the reaction [Carbachol results in increased expression of CD40 protein] (PMID 16879495)
- brucine affects the reaction [Pirenzepine analog binds to CHRM1 protein] (PMID 15294002)
- Pirenzepine inhibits the reaction [N-Methylscopolamine binds to CHRM1 protein] (PMID 9846649)
- Pirenzepine inhibits the reaction [Scopolamine Derivatives binds to CHRM1 protein] (PMID 11306684)
- Pirenzepine inhibits the reaction [N-Methylscopolamine binds to CHRM5 protein] (PMID 9846649)

Effects on cell and tissue processes:
- Pirenzepine inhibits the reaction [Pilocarpine results in increased apoptotic process], in Skin, Fibroblasts (PMID 19927300)
- Pirenzepine inhibits the reaction [Terbutaline results in increased regulation of heart rate], in Heart (PMID 10824634)
- Scopolamine inhibits the reaction [Pirenzepine inhibits the reaction [Terbutaline results in increased regulation of heart rate]], in Heart (PMID 10824634)
